Left side:
- tetradecanoyl-CoA [myristoyl-CoA(4−)]: CHEBI:57385; formula C35H58N7O17P3S, charge -4; SMILES CCCCCCCCCCCCCC(=O)SCCNC(=O)CCNC(=O)[C@H](O)C(C)(C)COP(=O)([O-])OP(=O)([O-])OC[C@H]1O[C@@H](n2cnc3c(N)ncnc32)[C@H](O)[C@@H]1OP(=O)([O-])[O-]
- O2 [dioxygen]: CHEBI:15379; formula O2, charge 0; SMILES O=O
Right side:
- (2E)-tetradecenoyl-CoA [trans-tetradec-2-enoyl-CoA(4−)]: CHEBI:61405; formula C35H56N7O17P3S, charge -4; SMILES CCCCCCCCCCC/C=C/C(=O)SCCNC(=O)CCNC(=O)[C@H](O)C(C)(C)COP(=O)([O-])OP(=O)([O-])OC[C@H]1O[C@@H](n2cnc3c(N)ncnc32)[C@H](O)[C@@H]1OP(=O)([O-])[O-]
- H2O2 [hydrogen peroxide]: CHEBI:16240; formula H2O2, charge 0; SMILES OO
Reaction SMILES (left to right): CCCCCCCCCCCCCC(=O)SCCNC(=O)CCNC(=O)[C@H](O)C(C)(C)COP(=O)([O-])OP(=O)([O-])OC[C@H]1O[C@@H](N2C=NC3=C2N=CN=C3N)[C@H](O)[C@@H]1OP(=O)([O-])[O-].O=O>>CCCCCCCCCCC/C=C/C(=O)SCCNC(=O)CCNC(=O)[C@H](O)C(C)(C)COP(=O)([O-])OP(=O)([O-])OC[C@H]1O[C@@H](N2C=NC3=C(N)N=CN=C32)[C@H](O)[C@@H]1OP(=O)([O-])[O-].[H]OO[H]
Status: approved, chemically balanced.

Enzymes curated in Swiss-Prot (7 proteins, 7 organisms):
- Homo sapiens (Human): ACOX1, Peroxisomal acyl-coenzyme A oxidase 1 (Q15067; physiological direction left-to-right; experimental; PMID:17458872, PMID:17603022)
- Rattus norvegicus (Rat): Acox1, Peroxisomal acyl-coenzyme A oxidase 1 (P07872; physiological direction left-to-right; experimental; PMID:7503725)
- Bos taurus (Bovine): ACOX1, Peroxisomal acyl-coenzyme A oxidase 1 (Q3SZP5; physiological direction left-to-right; by similarity)
- Cavia porcellus (Guinea pig): ACOX1, Peroxisomal acyl-coenzyme A oxidase 1 (Q9Z1N0; physiological direction left-to-right; by similarity)
- Mus musculus (Mouse): Acox1, Peroxisomal acyl-coenzyme A oxidase 1 (Q9R0H0; physiological direction left-to-right; by similarity)
- Phascolarctos cinereus (Koala): ACOX1, Peroxisomal acyl-coenzyme A oxidase 1 (Q8HYL8; physiological direction left-to-right; by similarity)
- Pongo abelii (Sumatran orangutan) (Pongo pygmaeus abelii): ACOX1, Peroxisomal acyl-coenzyme A oxidase 1 (Q5RC19; physiological direction left-to-right; by similarity)

Literature: PMID:17603022

These participants make up RHEA:40183: tetradecanoyl-CoA + O2 = (2E)-tetradecenoyl-CoA + H2O2
Gene Ontology function: GO:0120524 long-chain fatty acyl-CoA oxidase activity
Specific form of: a long-chain 2,3-saturated fatty acyl-CoA + O2 = a long-chain (2E)-enoyl-CoA + H2O2 (RHEA:78851)
